A KEGG ortholog group

Pathways
* Quorum sensing (map02024)
* Pathogenic Escherichia coli infection (map05130)

Networks
* Pathogenic Escherichia coli (nt06180)
* Escherichia Eae/Tir/TccP to Actin signaling pathway (N01094)

The ortholog described above: Tir-cytoskeleton coupling protein
KEGG ortholog K12789
Symbol: tccP

References
* Garmendia J et al. Enteropathogenic and enterohemorrhagic Escherichia coli infections: translocation, translocation, translocation. Infect Immun 73:2573-85 (2005) doi:10.1128/IAI.73.5.2573-2585.2005
* Sallee NA et al. The pathogen protein EspF(U) hijacks actin polymerization using mimicry and multivalency. Nature 454:1005-8 (2008) doi:10.1038/nature07170
